Levosimendan (USAN/INN)
KEGG drug D04720
Also called: Simdax (TN)

Properties:
Formula: C14H12N6O
Exact mass: 280.1073
Mol weight: 280.28

Efficacy:
Cardiotonic, Phosphodiesterase inhibitor

Targets:
PDE3

Pathways of the targets:
cGMP-PKG signaling pathway (hsa04022)
cAMP signaling pathway (hsa04024)
Apelin signaling pathway (hsa04371)

Class:
Cardiovascular agent
DG01703  Cardiotonic
DG01758  Pimobendan type cardiotonic
DG01507  Phosphodiesterase III inhibitor
DG01758  Pimobendan type cardiotonic

Classification:
Anatomical Therapeutic Chemical (ATC) classification > C CARDIOVASCULAR SYSTEM > C01 CARDIAC THERAPY > C01C CARDIAC STIMULANTS EXCL. CARDIAC GLYCOSIDES > C01CX Other cardiac stimulants > C01CX08 Levosimendan
Drug groups > Cardiovascular agent > DG01703  Cardiotonic > DG01758  Pimobendan type cardiotonic
Drug groups > Cardiovascular agent > DG01507  Phosphodiesterase III inhibitor > DG01758  Pimobendan type cardiotonic
Target-based classification of drugs > Enzymes > Hydrolases (EC3) > Phosphodiesterases > PDE3

Comment:
Treatment of congestive heart failure (cardiotonic, positive inotrope, vasodilator)
Calcium sensitizer
ATC code: C01CX08

Cross-references:
CAS: 141505-33-1
PubChem: 47206545
ChEBI: 50567
LigandBox: D04720
J-GLOBAL: J550.713H
